Regulated entity: MAPK9
Type: protein
Organism: Homo sapiens
Identifier: P45984
Protein name: Mitogen-activated protein kinase 9

Curated causal relations that act on it:
- MAP3K11 (Mitogen-activated protein kinase kinase kinase 11) up-regulates MAPK9 (indirect).
  Evidence (PMID 9733513; Homo sapiens): This scaffold protein selectively enhanced jnk activation by the mlk signaling pathway.
- TNFRSF17 (Tumor necrosis factor receptor superfamily member 17) up-regulates MAPK9 (indirect).
  Evidence (PMID 10903733; Homo sapiens): Overexpression of bcma activates jnk
- MAPK8IP2 (C-Jun-amino-terminal kinase-interacting protein 2) up-regulates MAPK9 by binding.
  Evidence (PMID 10490659; Homo sapiens; These data demonstrated that JIP2 increases JNK activation by the MLK signaling pathway): These experiments demonstrated that 10 different jnk isoforms bound to both jip proteins.
- MAPK8IP3 (C-Jun-amino-terminal kinase-interacting protein 3) up-regulates MAPK9 by binding.
  Evidence (PMID 15767678; Homo sapiens): The c-jun nh2-terminal kinase (jnk)-interacting protein (jip) group of scaffold proteins (jip1, jip2, and jip3) can interact with components of the jnk signaling pathway and potently activate jnk.
- RAC1 (Ras-related C3 botulinum toxin substrate 1) up-regulates MAPK9 by binding.
  Evidence (PMID 18423204; Homo sapiens): We show that rac1 activates jnk2 that in turn phosphorylates beta-catenin on critical residues and controls its nuclear translocation.
- IL1R1 (Interleukin-1 receptor type 1) up-regulates the activity of MAPK9 by phosphorylation.
  Evidence (PMID 9625767; Homo sapiens, macrophage): Il-1 binding to its receptor triggers a cascade of signaling events, including activation of the stress-activated mitogen-activated protein (map) kinases, c-jun nh2-terminal kinase (jnk) and p38 map kinase, as well as transcription factor nuclear factor kappab (nf-kappab
- MAP2K4 (Dual specificity mitogen-activated protein kinase kinase 4) up-regulates MAPK9 by phosphorylation at Tyr185 (TNFMMTPyVVTRYYR), Thr183 (ACTNFMMtPYVVTRY).
  Evidence (PMID 22730327; Homo sapiens, breast, prostate gland): Mkk4, which activates p38gamma, p38delta, and jnk2 to phosphorylate p53 on ser-33 and cause a transient g(1) arrest. A map kinase kinase kinase (mapkkk), termed ask1, was identified that activated two different subs of map kinase kinases (mapkk), sek1 (or mkk4) and mkk3/mapkk6 (or mkk6), which in turn activated stress-activated protein kinase (sapk, also known as jnk;c-jun amino-terminal kinase) here we report that mkk4 shows a striking preference for the tyrosine residue (tyr-185), and mkk7 a striking preference for the threonine residue (thr-183) in three sapk1/jnk1 isoforms tested (jnk1 alpha 1, jnk2 alpha 2 and jnk3 alpha 1)
  Evidence (PMID 17761173; Homo sapiens, HEK-293 cell): We next examined whether the phosphorylation of JNK at threonine 183 (Thr183) and tyrosine 185 (Tyr185) was enhanced by GRASP‐1 expression. Phosphorylation of Thr183 and Tyr185 by SEK1/MKK4, which is in turn phosphorylated and activated by several kinases including MEKK1, is known to activate JNK1/2/3
- MAP2K6 (Dual specificity mitogen-activated protein kinase kinase 6) up-regulates MAPK9 by phosphorylation.
  Evidence (PMID 8974401; Homo sapiens): A map kinase kinase kinase (mapkkk), termed ask1, was identified that activated two different subs of map kinase kinases (mapkk), sek1 (or mkk4) and mkk3/mapkk6 (or mkk6), which in turn activated stress-activated protein kinase (sapk, also known as jnk;c-jun amino-terminal kinase)
- MAP2K7 (Dual specificity mitogen-activated protein kinase kinase 7) up-regulates MAPK9 by phosphorylation at Tyr185 (TNFMMTPyVVTRYYR), Thr183 (ACTNFMMtPYVVTRY).
  Evidence (PMID 11062067; Homo sapiens): In the present study, we found that mkk7 phosphorylates sapk2a/p38 exclusively at tyr-182, albeit at a low rate. Therefore one possibility is that the interaction of mkk7 and/or sapk1/jnk with another cellular protein alters the conformation of one of these enzymes in such a way as to facilitate phosphorylation of tyr-185 by mkk7 in vivo.
  Evidence (PMID 11062067; Homo sapiens; phosphorylation of a threonine and a tyrosine residue in a Thr-Pro-Tyr motif): Here we report that mkk4 shows a striking preference for the tyrosine residue (tyr-185), and mkk7 a striking preference for the threonine residue (thr-183) in three sapk1/jnk1 isoforms tested (jnk1 alpha 1, jnk2 alpha 2 and jnk3 alpha 1). These results indicate that hgk, a novel activator of the jnk pathway, may function through tak1, and that the hgk --> tak1 --> mkk4, mkk7 --> jnk kinase cascade may mediate the TNF-alphalpha signaling pathway.
  Evidence (PMID 9890973; Homo sapiens, HEK-293 cell; phosphorylation of a threonine and a tyrosine residue in a Thr-Pro-Tyr motif): Here we report that mkk4 shows a striking preference for the tyrosine residue (tyr-185), and mkk7 a striking preference for the threonine residue (thr-183) in three sapk1/jnk1 isoforms tested (jnk1 alpha 1, jnk2 alpha 2 and jnk3 alpha 1). These results indicate that hgk, a novel activator of the jnk pathway, may function through tak1, and that the hgk --> tak1 --> mkk4, mkk7 --> jnk kinase cascade may mediate the TNF-alphalpha signaling pathway.
- MAP2K7 (Dual specificity mitogen-activated protein kinase kinase 7) up-regulates the activity of MAPK9 by phosphorylation at Thr404 (SSMSTEQtLASDTDS), Thr183 (ACTNFMMtPYVVTRY), Ser407 (STEQTLAsDTDSSLD).
  Evidence (PMID 11062067; in vitro): MKK7 also phosphorylates JNK2 alpha 2 at Thr-404 and Ser-407 in vitro. Stress-activated protein kinase 1 (SAPK1), also called c-Jun N-terminal kinase (JNK), becomes activated in vivo in response to pro-inflammatory cytokines or cellular stresses. Its full activation requires the phosphorylation of a threonine and a tyrosine residue in a Thr-Pro-Tyr motif, which can be catalysed by the protein kinases mitogen-activated protein kinase kinase (MKK)4 and MKK7.
  Evidence (PMID 11062067; in vitro): MKK7 phosphorylates SAPK2a p38 exclusively at Tyr-182. Stress-activated protein kinase 1 (SAPK1), also called c-Jun N-terminal kinase (JNK), becomes activated in vivo in response to pro-inflammatory cytokines or cellular stresses. Its full activation requires the phosphorylation of a threonine and a tyrosine residue in a Thr-Pro-Tyr motif, which can be catalysed by the protein kinases mitogen-activated protein kinase kinase (MKK)4 and MKK7.
- MAPK8 (Mitogen-activated protein kinase 8) up-regulates MAPK9 by phosphorylation.
  Evidence (PMID 17525747; Homo sapiens): Our studies revealed a novel mechanism in which phosphorylation of jnk2 is mediated by jnk1 before phosphorylation of p53, and then p53 is directly phosphorylated by jnk2 at ser6.
- MAPK8IP1 (C-Jun-amino-terminal kinase-interacting protein 1) down-regulates MAPK9 by binding.
  Evidence (PMID 10490659; Homo sapiens; JNK bound to an NH2-terminal reagion of JIP1 (residues 283 to 660)): These experiments demonstrated that 10 different jnk isoforms bound to both jip proteins.
- 4-(2,3-dihydro-1,4-benzodioxin-6-yl)-3-[(5-nitro-2-thiazolyl)thio]-1H-1,2,4-triazol-5-one (chemical) down-regulates MAPK9 by chemical inhibition.
  Evidence (PMID 18922779; Homo sapiens; BI-78D3 is substrate competitive.): Bi-78d3, dose-dependently inhibits the phosphorylation of jnk substrates both in vitro and in cell.
- anthra[1,9-cd]pyrazol-6(2H)-one (chemical) down-regulates MAPK9 by chemical inhibition.
  Evidence (PMID 11717429; Homo sapiens): We report the identification of an anthrapyrazolone series with significant jnk1, -2, and -3 (k(i) = 0.19 microm).
- DUSP1 (Dual specificity protein phosphatase 1) down-regulates MAPK9 by dephosphorylation.
  Evidence (PMID 8626452; Homo sapiens, T-lymphocyte): We assayed the relative ability of mkp-2, pac1, and mkp-1 to dephosphorylate erk2 and the other related map kinases, jnk2 and p38. the dual specific phosphatases pac1 and mkp-1 previously have been implicated in the in vivo inactivation of erk or of erk and jnk, respectively.
- DUSP4 (Dual specificity protein phosphatase 4) down-regulates MAPK9 by dephosphorylation.
  Evidence (PMID 8626452; Homo sapiens, T-lymphocyte): We assayed the relative ability of mkp-2, pac1, and mkp-1 to dephosphorylate erk2 and the other related map kinases, jnk2 and p38. . Mkp-2 had detectable activity against jnk2, although full inactivation of jnk2 was not observed even at the higher phosphatase concentration.
- CSNK2A1 (Casein kinase II subunit alpha) acts, with unknown effect, on MAPK9 by phosphorylation at Thr404 (SSMSTEQtLASDTDS), Ser407 (STEQTLAsDTDSSLD).
  Evidence (PMID 11062067; Homo sapiens): The phosphorylation of thr-404 and ser-407 is not increased in response to other agonists that activate mkk7 and sapk1/jnk, suggesting that phosphorylation of these residues is catalysed by another protein kinase, such as ck2, which also phosphorylates thr-404 and ser-407 in vitro.